# Diacylglycerol O-acyltransferase 1 (O-acyltransferase, mboa-2, UniProt G5EBH6)

Organism: not recorded

## Reactions catalysed
11-cis-Retinol + Acetyl-CoA => Retinyl palmitate + Coenzyme A
Vitamin A + Acetyl-CoA => Retinyl ester + Coenzyme A